Organism: Mus musculus

Ligands in cell-cell communication lists:
- Crh (Corticotropin-releasing hormone): listed by Baccin 2020, Cain 2020, CellChatDB v2, CellTalkDB, ConnectomeDB2025, LIANA mouse consensus, NeuronChatDB, NicheNet v1, OmniPath ligrecextra, Skelly 2018, Yuzwa 2016; CRH signalling; secreted signaling; KEGG: mmu04080; Neuropeptide; inferred from the human pair; stimulation; secreted ligand; curators' verdict: not expressed; PMID 30109816, 11123370, 15450949, 7692441, 9178757, 9326293, 9851694, 8612563, 18801728, 9423932, 19124613, 8536644, 7477349, 20966082, 11416224, 32004469, 10598591
- Ucn (Urocortin): listed by Baccin 2020, Cain 2020, CellChatDB v2, CellTalkDB, ConnectomeDB2025, LIANA mouse consensus, NicheNet v1, OmniPath ligrecextra, Skelly 2018, Yuzwa 2016; UCN signalling; secreted signaling; KEGG: mmu04080; inferred from the human pair; stimulation; secreted ligand; curators' verdict: not expressed; PMID 11416224, 11123370, 15450949, 8612563, 9423932, 32004470
- Ucn3 (Urocortin-3): listed by Baccin 2020, Cain 2020, CellChatDB v2, CellTalkDB, ConnectomeDB2025, LIANA mouse consensus, NicheNet v1, OmniPath ligrecextra, Skelly 2018, Yuzwa 2016; UCN signalling; secreted signaling; KEGG: mmu04080; predicted; stimulation; secreted ligand; curators' verdict: not expressed; PMID 11416224, 21476084
- Ucn2 (Urocortin-2): listed by Baccin 2020, Cain 2020, CellChatDB v2, CellTalkDB, ConnectomeDB2025, LIANA mouse consensus, NicheNet v1, OmniPath ligrecextra, Skelly 2018; UCN signalling; secreted signaling; KEGG: mmu04080; stimulation; secreted ligand; curators' verdict: not expressed; PMID 21476084, 11416224, 15450949
- Gnas (Protein ALEX): listed by Baccin 2020, Cain 2020, LIANA mouse consensus, OmniPath ligrecextra, Skelly 2018; secreted ligand; curators' verdict: not expressed; PMID 32004469, 10598591
- Calm1 (Calmodulin-1): listed by Cain 2020, NicheNet v1, OmniPath ligrecextra; predicted; PMID 32196115, 15670850
- Adcyap1 (Pituitary adenylate cyclase-activating polypeptide): listed by NicheNet v1; predicted
- Adm (Pro-adrenomedullin): listed by NicheNet v1; predicted
- Adm2 (Protein ADM2): listed by NicheNet v1; predicted
- Avp (Vasopressin-neurophysin 2-copeptin): listed by NicheNet v1; predicted
- Calca (Calcitonin gene-related peptide 1): listed by NicheNet v1; predicted
- Calcb (Calcitonin gene-related peptide 2): listed by NicheNet v1; predicted
- Cga (Glycoprotein hormones alpha chain): listed by NicheNet v1; predicted
- Fshb (Follitropin subunit beta): listed by NicheNet v1; predicted
- Gcg (Pro-glucagon): listed by NicheNet v1; predicted
- Ghrh (Somatoliberin): listed by NicheNet v1; predicted
- Gip (Gastric inhibitory polypeptide): listed by NicheNet v1; predicted
- Iapp (Islet amyloid polypeptide): listed by NicheNet v1; predicted
- Insl3 (Insulin-like 3): listed by NicheNet v1; predicted
- Lhb (Lutropin subunit beta): listed by NicheNet v1; predicted
- Nps (Neuropeptide S): listed by NicheNet v1; predicted
- Pomc (Pro-opiomelanocortin): listed by NicheNet v1; predicted
- Pth (Parathyroid hormone): listed by NicheNet v1; predicted
- Pth2 (Tuberoinfundibular peptide of 39 residues): listed by NicheNet v1; predicted
- Pthlh (Parathyroid hormone-related protein): listed by NicheNet v1; predicted
- Rln1 (Prorelaxin 1): listed by NicheNet v1; predicted
- Rln3 (Relaxin-3): listed by NicheNet v1; predicted
- Sct (Secretin): listed by NicheNet v1; predicted
- Tshb (Thyrotropin subunit beta): listed by NicheNet v1; predicted
- Vip (VIP peptides): listed by NicheNet v1; predicted

Receptor: Crhr1
Protein name: Corticotropin-releasing hormone receptor 1